tardioxopiperazine A + dimethylallyl diphosphate = variecolorin L + diphosphate
Rhea reaction RHEA:73787

Participants:
- tardioxopiperazine A: CHEBI:193007; formula C24H31N3O2, charge 0; SMILES C=CC(C)(C)c1[nH]c2ccc(CC=C(C)C)cc2c1C[C@@H]1NC(=O)[C@H](C)NC1=O
- dimethylallyl diphosphate [prenyl diphosphate(3−)]: CHEBI:57623; formula C5H9O7P2, charge -3; SMILES CC(C)=CCOP(=O)([O-])OP(=O)([O-])[O-]
- variecolorin L: CHEBI:193008; formula C29H39N3O2, charge 0; SMILES C=CC(C)(C)c1[nH]c2ccc(CC=C(C)C)c(CC=C(C)C)c2c1C[C@@H]1NC(=O)[C@H](C)NC1=O
- diphosphate [diphosphate(3−)]: CHEBI:33019; formula HO7P2, charge -3; SMILES O=P([O-])([O-])OP(=O)([O-])O
Reaction SMILES (left to right): C=CC(C)(C)C1=C(C[C@@H]2NC(=O)[C@H](C)NC2=O)C2=CC(CC=C(C)C)=CC=C2N1.CC(C)=CCOP(=O)([O-])OP(=O)([O-])[O-]>>C=CC(C)(C)C1=C(C[C@@H]2NC(=O)[C@H](C)NC2=O)C2=C(CC=C(C)C)C(CC=C(C)C)=CC=C2N1.O=P([O-])([O-])OP(=O)([O-])O
Status: approved, chemically balanced.

Enzymes curated in Swiss-Prot (3 proteins, 3 organisms):
- Aspergillus ruber (Eurotium rubrum): echPT2, Echinulin prenyltransferase 2 (A0A2D1VNM2; physiological direction left-to-right; experimental; PMID:29072465, PMID:33381959)
- Aspergillus ruber (strain CBS 135680): echPT2, Echinulin prenyltransferase 2 (A0A017SPL2; physiological direction left-to-right; experimental; PMID:29072465, PMID:33381959)
- Aspergillus cristatus (Chinese Fuzhuan brick tea-fermentation fungus) (Eurotium cristatum): criF, Prenyltransferase criF (A0A1E3B0S1; physiological direction left-to-right; by similarity)

Literature: PMID:29072465, PMID:33381959
